L-tryptophan degradation via kynurenine pathway in Deinococcus geothermalis (strain DSM 11300 / CIP 105573 / AG-3a)

Class: Amino-acid degradation

Sub-pathway: L-kynurenine from L-tryptophan
Step 2 of 2: Kynurenine formamidase, gene kynB (Dgeo_1533), UniProt Q1IY56, EC 3.5.1.9
  N-formyl-L-kynurenine + H2O = L-kynurenine + formate + H(+) [RHEA:13009]
  Cofactors: Zn(2+)
  Evidence for the pathway: by sequence model
